A KEGG ortholog group

Pathways
* Ferroptosis (map04216)

Functional classification
* KEGG Orthology (KO) > Brite Hierarchies > Protein families: genetic information processing > Messenger RNA biogenesis
* KEGG Orthology (KO) > Brite Hierarchies > Protein families: genetic information processing > Spliceosome
* Messenger RNA biogenesis > Eukaryotic type > mRNA surveillance and transport factors > Factors involved in mRNA localization > Other mRNA localization factors
* Messenger RNA biogenesis > Eukaryotic type > mRNA surveillance and transport factors > mRNA cycle factors > Common to processing body (P body) and stress granule
* Spliceosome > Other splicing related proteins > Spliceosome associated proteins (SAPs) > hnRNP proteins

Name of this ortholog: poly(rC)-binding protein 2
KEGG ortholog K13162
Symbol: PCBP2

Genes in model organisms
* Homo sapiens (human): PCBP2
* Mus musculus (house mouse): Pcbp2
* Rattus norvegicus (rat): Pcbp2
* Danio rerio (zebrafish): pcbp2

References
* You F et al. PCBP2 mediates degradation of the adaptor MAVS via the HECT ubiquitin ligase AIP4. Nat Immunol 10:1300-8 (2009) doi:10.1038/ni.1815
